2-amino-3,4-dimethylimidazo(4,5-f)quinoline
Rattus norvegicus, Comparative Toxicogenomics Database, MeSH C036989

2-amino-3,4-dimethylimidazo(4,5-f)quinoline affects the expression of protein:
- Cyp1a1, Cyp1a2 (PMID 1617633)

2-amino-3,4-dimethylimidazo(4,5-f)quinoline results in decreased activity of protein:
- Cyp1a1, Cyp1a2 (PMID 1617633)

2-amino-3,4-dimethylimidazo(4,5-f)quinoline results in increased mutagenesis of gene:
- Hprt1 (PMID 12467141)

Interactions in context:
- CYP1A2 protein results in increased metabolism of 2-amino-3,4-dimethylimidazo(4,5-f)quinoline (PMID 1617633)
- [Tetrachlorodibenzodioxin results in increased expression of and results in increased activity of CYP1A2 protein] which results in increased activity of 2-amino-3,4-dimethylimidazo(4,5-f)quinoline (PMID 11585058)
